Left side:
- 3'-AMP [3'-AMP(2−)] (outside): CHEBI:60880; formula C10H12N5O7P, charge -2; SMILES Nc1ncnc2c1ncn2[C@@H]1O[C@H](CO)[C@@H](OP(=O)([O-])[O-])[C@H]1O
- phosphate [hydrogenphosphate] (inside): CHEBI:43474; formula HO4P, charge -2; SMILES O=P([O-])([O-])O
Right side:
- 3'-AMP [3'-AMP(2−)] (inside): CHEBI:60880; formula C10H12N5O7P, charge -2; SMILES Nc1ncnc2c1ncn2[C@@H]1O[C@H](CO)[C@@H](OP(=O)([O-])[O-])[C@H]1O
- phosphate [hydrogenphosphate] (outside): CHEBI:43474; formula HO4P, charge -2; SMILES O=P([O-])([O-])O
Reaction SMILES (left to right): NC1=C2N=CN([C@@H]3O[C@H](CO)[C@@H](OP(=O)([O-])[O-])[C@H]3O)C2=NC=N1.O=P([O-])([O-])O>>NC1=C2N=CN([C@@H]3O[C@H](CO)[C@@H](OP(=O)([O-])[O-])[C@H]3O)C2=NC=N1.O=P([O-])([O-])O
Status: approved, transport across a membrane, chemically balanced.

Enzymes curated in Swiss-Prot (10 proteins, 7 organisms):
- Homo sapiens (Human): SLC25A24, Mitochondrial adenyl nucleotide antiporter SLC25A24 (Q6NUK1; experimental; PMID:15123600); SLC25A23, Mitochondrial adenyl nucleotide antiporter SLC25A23 (Q9BV35; experimental; PMID:15123600)
- Bos taurus (Bovine): SLC25A24, Mitochondrial adenyl nucleotide antiporter SLC25A24 (A5PJZ1; by similarity)
- Danio rerio (Zebrafish) (Brachydanio rerio): slc25a24, Mitochondrial adenyl nucleotide antiporter SLC25A24 (Q66L49; by similarity)
- Mus musculus (Mouse): Slc25a23, Mitochondrial adenyl nucleotide antiporter SLC25A23 (Q6GQS1; by similarity); Slc25a24, Mitochondrial adenyl nucleotide antiporter SLC25A24 (Q8BMD8; by similarity)
- Oryctolagus cuniculus (Rabbit): SLC25A24, Mitochondrial adenyl nucleotide antiporter SLC25A24 (O18757; by similarity)
- Xenopus laevis (African clawed frog): slc25a24-b, Mitochondrial adenyl nucleotide antiporter SLC25A24-B (Q7T0U6; by similarity); slc25a24-a, Mitochondrial adenyl nucleotide antiporter SLC25A24-A (Q7ZY36; by similarity)
- Xenopus tropicalis (Western clawed frog) (Silurana tropicalis): slc25a24, Mitochondrial adenyl nucleotide antiporter SLC25A24 (Q5XHA0; by similarity)

Literature: PMID:15123600

These participants make up RHEA:73691: 3'-AMP(out) + phosphate(in) = 3'-AMP(in) + phosphate(out)
